Reaction: O2 + 1,2,3-Trihydroxybenzene <-> 2 H2O + Oxidized donor (SABIO-RK)

Rheinheimera sp.: laccase (EC 1.10.3.2), A0A3G8G7Z6. Source: Functional substitution of domain 3 (T1 copper center) of a novel laccase with Cu ions (PMID 30465829).
  - O2 + 1,2,3-Trihydroxybenzene => H2O + Oxidized donor; cofactor Cu2+; rate law Michaelis-Menten; recombinant; pH 6, 55 °C; Km(1,2,3-Trihydroxybenzene) 2.49e-05 ± 1.7e-06 M, kcat 115 ± 4.9 s^-1, Vmax 0.00166 ± 5.9e-05 M s^-1 g^-1, kcat/Km(1,2,3-Trihydroxybenzene) 4.6e+06 M^-1 s^-1
  - 1,2,3-Trihydroxybenzene + O2 => Oxidized donor + H2O; cofactor Cu2+
Thermus thermophilus: laccase (EC 1.10.3.2), D2KMW3. Source: Expression, refolding, and characterization of a small laccase from Thermus thermophilus HJ6 (PMID 26073095).
  - 1,2,3-Trihydroxybenzene + O2 => Oxidized donor + H2O; cofactor Cu2+; rate law Michaelis-Menten; recombinant; pH 4.5, 75 °C; kcat 1.09 s^-1, kcat/Km(1,2,3-Trihydroxybenzene) 590 M^-1 s^-1, Km(1,2,3-Trihydroxybenzene) 0.00183 M